L-serine biosynthesis in Rhodococcus jostii (strain RHA1)

Class: Amino-acid biosynthesis

Sub-pathway: L-serine from 3-phospho-D-glycerate
Step 2 of 3: Phosphoserine aminotransferase, gene serC (RHA1_ro04992), UniProt Q0S6R3, EC 2.6.1.52
  O-phospho-L-serine + 2-oxoglutarate = 3-phosphooxypyruvate + L-glutamate [RHEA:14329]
  4-(phosphooxy)-L-threonine + 2-oxoglutarate = (R)-3-hydroxy-2-oxo-4-phosphooxybutanoate + L-glutamate [RHEA:16573]
  Cofactors: pyridoxal 5'-phosphate
  Location: Cytoplasm
  Evidence for the pathway: by sequence model
